Pathway: XMP biosynthesis via salvage pathway
Organism: Clostridium botulinum (strain Langeland / NCTC 10281 / Type F)

Class: Purine metabolism

Sub-pathway: XMP from xanthine
Step 1 of 1: Xanthine phosphoribosyltransferase 1, gene xpt1 (CLI_0387), UniProt A7GA73, EC 2.4.2.22
  XMP + diphosphate = xanthine + 5-phospho-alpha-D-ribose 1-diphosphate [RHEA:10800]
  Location: Cytoplasm
  Function: Converts the preformed base xanthine, a product of nucleic acid breakdown, to xanthosine 5'-monophosphate (XMP), so it can be reused for RNA or DNA synthesis.
  Evidence for the pathway: by sequence model
Step 1 of 1: Xanthine phosphoribosyltransferase 2, gene xpt2 (CLI_1225), UniProt A7GCI1, EC 2.4.2.22
  XMP + diphosphate = xanthine + 5-phospho-alpha-D-ribose 1-diphosphate [RHEA:10800]
  Location: Cytoplasm
  Function: Converts the preformed base xanthine, a product of nucleic acid breakdown, to xanthosine 5'-monophosphate (XMP), so it can be reused for RNA or DNA synthesis.
  Evidence for the pathway: by sequence model
